HTATSF1 (HIV-1 Tat specific factor 1)
Homo sapiens, PhosphoSitePlus regulatory sites

Protein type: Spliceosome; Transcription, coactivator/corepressor
UniProt: O43719

Modified sites with a known effect (1):
- S748 phosphorylation: GSSFILSsDDDDDDI | function: molecular association, regulation | process: carcinogenesis, induced; DNA repair, induced | protein binding: TOPBP1 (induced) | PMID 35597237
